Organism: Rattus norvegicus
Assembly: Heterotetramer

Components:
1. Grik2 (Glutamate receptor ionotropic, kainate 2, UniProt P42260), 3 copies
2. Grik5 (Glutamate receptor ionotropic, kainate 5, UniProt Q63273), 2 copies

Evidence: physical interaction evidence used in manual assertion (ECO:0000353); wwpdb:3QLV
References: PMID 21791290, PMID 34706237

Complex: GluK2-GluK5 glutamate ionotropic kainate-type receptor complex
Complex Portal accession: CPX-8603
Also called: GluK2/K5 receptor complex; GRIK2/5 receptor complex; KAR receptor complex; Glutamate receptor complex

An ionotropic glutamate receptor which localizes either post-synaptically to drive synaptic depolarization or pre-synaptically to regulate neurotransmitter release. Belonging to the kainate-type glutamate receptors (KARs) sub-family, GluKs are ligand-gated cation channels activated by the neurotransmitter l-glutamate. GluKs play complex roles in neural development and CNS function.

Properties: Binding to L-glutamate results in a conformational change which leads to the opening of the cation channel. This causes the conversion of a chemical signal into an electrical impulse and an influx of calcium and sodium ions, leading to membrane depolarization. The receptor then desensitizes rapidly and enters a transient inactive state, characterized by the presence of the bound agonist. GluK5 is an obligate heterotetramer which require GluKs 1-3 to reach the neuronal surface. GluK2/GluK5 tetramers may form in a combination of a 2:2 or a 3:1 stoichiometry.

Gene Ontology: glutamate receptor signaling pathway (GO:0007215); kainate selective glutamate receptor activity (GO:0015277); glutamate binding (GO:0016595); kainate selective glutamate receptor complex (GO:0032983); glutamatergic synapse (GO:0098978)